Pathway: lipopolysaccharide biosynthesis
Organism: Geotalea daltonii (strain DSM 22248 / JCM 15807 / FRC-32) (Geobacter daltonii)

Class: Bacterial outer membrane biogenesis

Member: 2-dehydro-3-deoxyphosphooctonate aldolase, gene kdsA (Geob_2274), UniProt B9M9Q6, EC 2.5.1.55
  D-arabinose 5-phosphate + phosphoenolpyruvate + H2O = 3-deoxy-alpha-D-manno-2-octulosonate-8-phosphate + phosphate [RHEA:14053]
  Location: Cytoplasm
  Evidence for the pathway: by sequence model
Member: 3-deoxy-manno-octulosonate cytidylyltransferase, gene kdsB (Geob_2272), UniProt B9M9Q4, EC 2.7.7.38
  3-deoxy-alpha-D-manno-oct-2-ulosonate + CTP = CMP-3-deoxy-beta-D-manno-octulosonate + diphosphate [RHEA:23448]
  Location: Cytoplasm
  Function: Activates KDO (a required 8-carbon sugar) for incorporation into bacterial lipopolysaccharide in Gram-negative bacteria.
  Evidence for the pathway: by sequence model
